Pathway figure: Anti-inflammatory mechanism of curcumin mediated by NLRP3 signaling pathway (Created with BioRender
Paper: Regulation mechanism of curcumin mediated inflammatory pathway and its clinical application: a review. Meihua Liu, et al. Front Pharmacol. 2025;16(NA). PMC12405209, F5
Text mining of the figure suggests these Homo sapiens genes: TNF, MAVS, NOD2, IRF3, NLRP3, NEK7, GSDMD

Caption: The anti-inflammatory mechanism of curcumin mediated by NLRP3 signaling pathway (Created with BioRender.com)
